Reaction: 1-20:5(5Z,8Z,11Z,14Z,17Z)-2-lysophosphatidylethanolamine + (4Z,7Z,10Z,13Z,16Z,19Z)-docosahexaenoyl-CoA = Phosphatidylethanolamine(20:5(5Z,8Z,11Z,14Z,17Z)/22:6(4Z,7Z,10Z,13Z,16Z,19Z)) + CoA
Not balanced or not checked.
Compounds:
- 1-20:5(5Z,8Z,11Z,14Z,17Z)-2-lysophosphatidylethanolamine (MNXM1091657; biggM:1agpe205)
- (4Z,7Z,10Z,13Z,16Z,19Z)-docosahexaenoyl-CoA (MNXM1104405; chebi:74298), C43H62N7O17P3S, charge -4, SMILES CC/C=C\C/C=C\C/C=C\C/C=C\C/C=C\C/C=C\CCC(=O)SCCNC(=O)CCNC(=O)[C@H](O)C(C)(C)COP(=O)([O-])OP(=O)([O-])OC[C@H]1O[C@@H](N2C=NC3=C2N=CN=C3N)[C@H](O)[C@@H]1OP(=O)([O-])[O-]
- Phosphatidylethanolamine(20:5(5Z,8Z,11Z,14Z,17Z)/22:6(4Z,7Z,10Z,13Z,16Z,19Z)) (MNXM1093908; biggM:pe205n3226n3)
- CoA (MNXM727276; chebi:57287), C21H32N7O16P3S, charge -4, SMILES CC(C)(COP(=O)([O-])OP(=O)([O-])OC[C@H]1O[C@@H](N2C=NC3=C2N=CN=C3N)[C@H](O)[C@@H]1OP(=O)([O-])[O-])[C@@H](O)C(=O)NCCC(=O)NCCS

The same reaction in each source database:
- BiGG: Coenzyme A + Phosphatidylethanolamine(20:5(5Z,8Z,11Z,14Z,17Z)/22:6(4Z,7Z,10Z,13Z,16Z,19Z)) = Cervonyl coenzyme A + 1-20:5(5Z,8Z,11Z,14Z,17Z)-2-lysophosphatidylethanolamine

Names: 2-lysophosphatidylethanolamine O-acyl transferase (20:5(5Z,8Z,11Z,14Z,17Z)/22:6(4Z,7Z,10Z,13Z,16Z,19Z))

Source identifiers: BiGG LPEAT_EPA_DHA_sn2_c
MetaNetX MNXR159362
